ece1 (ZFIN:ZDB-GENE-061110-100)
Organism: Danio rerio
Type: Gene Ontology causal activity model

Annotated activities:
- ece1 acts causally upstream of or within embryonic viscerocranium morphogenesis [PMID 28109039]